Pathway figure: Pulmonary Vein Stenosis Associated with Germline PIK3CA Mutation
Paper: Pulmonary Vein Stenosis Associated with Germline PIK3CA Mutation. Delphine Yung, et al. Children (Basel). 2022 May;9(5):671. PMC9139298, F2
Possible Homo sapiens genes, matched automatically to the figure's text: ANGPT1, ANGPT2, ANGPT4, AREG, BDNF, CSF1, EFNA1, EFNA2, EFNA3, EFNA4, EFNA5, EGF, EREG, FGF1, FGF10, FGF16, FGF17, FGF18, FGF19, FGF2, FGF20, FGF21, FGF22, FGF23, FGF3, FGF4, FGF5, FGF6, FGF7, FGF8, FGF9, FLT3LG, HGF, IGF1, IGF2, INS, KITLG, NGF, NTF3, NTF4, PDGFA, PDGFB, PDGFC, PDGFD, PGF, TGFA, VEGFA, VEGFB, VEGFC, VEGFD, PIK3CA, PIK3CB, PIK3CD, PIK3CG, PIK3R3, PIK3R4, PIK3R5, PIK3R6, PIK3R1, PIK3R2, AKT1, AKT2, AKT3, MTOR

Caption: Simplified schematic of the PI3K signaling pathway and inhibitors including alpelisib (PI3K inhibitor), miransertib (AKT inhibitor), and sirolimus (MTOR inhibitor). Adapted from “mTOR signaling pathway” by BioRender.com (2022). Retrieved from https://app.biorender.com/biorender—accessed on 15 March 2022.
